Pathway figure: From Residues to Added-Value Bacterial Biopolymers as Nanomaterials for Biomedical Applications
Paper: From Residues to Added-Value Bacterial Biopolymers as Nanomaterials for Biomedical Applications. Francisco G. Blanco, et al. Nanomaterials (Basel). 2021 Jun;11(6):1492. PMC8228158, F3

Caption: Metabolic network of PHA metabolism in model bacteria C. necator H16 (scl-PHA) and P. putida KT2440 (mcl-PHA). Fatty acids are metabolized via the β-oxidation cycle into acetyl-CoA, while nonfatty acid substrates are metabolized via the Entner-Doudoroff (ED) pathway, TCA and PPP, into acetyl-CoA. In PHB metabolism, two acetyl-CoA molecules condensate into acetoacetyl-CoA by PhaB and are then converted into R-3-hydroxybutyryl-CoA (PHB monomer) by PhaA. In PHA metabolism, fatty acids are metabolized in the β-oxidation cycle, where the intermediates 3-ketoacyl-CoA and trans-2-enoyl-CoA can be directly converted into PHA monomers (R-3-HA-CoA) by FabG and PhaJ, respectively. Alternatively, through de novo fatty acid synthesis, acetyl-CoA can be converted from R-3-hydroxyl-ACP to R-3-HA-CoA by two enzymatic steps catalyzed by PhaG and AlkK. PHA and PHB are synthetized in a continuous cycle that drives carbon and energy flux, in which the monomers are polymerized by PhaC, depolymerized into the respective R-3-hydroxycarboxylic acids by PhaZ, and reconverted into the activated monomer R-3-HA-CoA by Acs1. The carbon central metabolic pathways are indicated in green, the pathway leading to PHB synthesis is in purple, and the one leading to PHA synthesis is shown in blue. Key enzymes are indicated.
